Organism: Homo sapiens
Category: Drug Metabolism

## Summary
Ramipril (trade name: Altace) belongs to the class of drugs known as angiotensin-converting enzyme (ACE) inhibitors and is used primarily to lower high blood pressure (hypertension). This drug can also be used in the treatment of congestive heart failure and type II diabetes. Ramipril is a prodrug which, following oral administration, undergoes biotransformation in vivo into its active form ramiprilat via cleavage of its ester group by the liver. Angiotensin-converting enzyme (ACE) is a component of the body's renin–angiotensin–aldosterone system (RAAS) and cleaves inactive angiotensin I into the active vasoconstrictor angiotensin II. ACE (or kininase II) also degrades the potent vasodilator bradykinin. Consequently, ACE inhibitors decrease angiotensin II concentrations and increase bradykinin concentrations resulting in blood vessel dilation and thereby lowering blood pressure.

## Reactions
1. Ramipril => Ramiprilat
2. Transport: Ramiprilat => Ramiprilat [Extracellular Space]

## Regulation
Inhibition (-): Ramiprilat inhibition of ACE; Ramiprilat [Extracellular Space]; Angiotensin-converting enzyme (ACE) [Extracellular Space]

## Linked pathways
Ramiprilat inhibition of ACE

## Proteins
Angiotensin-converting enzyme (ACE, P12821)

## Metabolites
Ramipril; Ramiprilat

## References
PMID 2138076, PMID 1649623, PMID 10769174, PMID 10969042

Pathway: Ramipril Metabolism Pathway (SMP0000597, PW000573)